A drug group

Class:
Antineoplastic

Name of this drug group: Androgen receptor antagonist
KEGG drug group DG01591

Members:
Flutamide-type antiandrogen
D00586  Flutamide (JP19/USP/INN)  <JP/US>
D00965  Nilutamide (USAN/INN)  <US>
D00961  Bicalutamide (JP19/USP/INN)  <JP/US>
D10218  Enzalutamide (JAN/USAN)  <JP/US>
D11040  Apalutamide (JAN/INN)  <JP/US>
D11045  Darolutamide (JAN/USAN/INN)  <JP/US>
D12303  Deutenzalutamide (USAN)
Steroid-type antiandrogen
DG00475  Cyproterone
D07766  Cyproterone (INN)
D01368  Cyproterone acetate (JAN/USAN)
D09701  Abiraterone acetate (JAN/USP)  <JP/US>
D01329  Oxendolone (JAN/USAN/INN)
D03079  Benorterone (USAN/INN)
D06191  Topterone (USAN/INN)
D06357  Zanoterone (USAN/INN)
D10125  Galeterone (USAN)
D11451  Clascoterone (USAN)  <US>
Chlormadinone
D07670  Chlormadinone (INN)
D01299  Chlormadinone acetate (JP19/USAN)  <JP>
Delmadinone
D07783  Delmadinone (INN)
D03675  Delmadinone acetate (USAN)
D03515  Cioteronel (USAN/INN)
D03551  Clometherone (USAN/INN)
